Interactions of HDAC1 with other proteins

Organism: Plasmodium falciparum 3D7
Source: Malaria Parasite Metabolic Pathways (MPMP)

Roles in the map and the genes that fill them:
- PF3D7_0925700: histone deacetylase 1
- PF3D7_0818900: PfHsp70-1
- PF3D7_0708800
- PF3D7_1015700: tubulin binding cofactor c, putative
- PF3D7_1226300: haloacid dehalogenase-like hydrolase, putative
- PF3D7_1417800: DNA replication licensing factor MCM2
- PF3D7_0507100: 60S ribosomal protein L4
- PF3D7_1447000
- PF3D7_1130400: 26S protease regulatory subunit 6A, putative
- PF3D7_0626800: pyruvate kinase
- PF3D7_0708400: heat shock protein 90
- PF3D7_1120000: conserved Plasmodium protein, unknown function
- PF3D7_1130200: 60S ribosomal protein P0
- PF3D7_0211800
- PF3D7_1027800: 60S ribosomal protein L3
- PF3D7_1015600: heat shock protein 60
- PF3D7_1242700
- PF3D7_1121600: parasitophorous vacuole membrane antigen QF 116 exported protein 1 circumsporozoite-related antigen
- PF3D7_0406100: V-type proton ATPase subunit B
- PF3D7_092250
- PF3D7_0317600: 40S ribosomal protein S11, putative
- PF3D7_0516200
- PF3D7_1451100: elongation factor 2
- PF3D7_1428300: proliferation-associated protein 2g4, putative
- PF3D7_0818200: 14-3-3 protein
- PF3D7_0309600: 60S acidic ribosomal protein P2
- PF3D7_0710600: 60S ribosomal protein L34

Category: Biochemistry > Post-translational - Chaperones and protein structure modifications
